Ortholog: small acid-soluble spore protein A/B/C/D
KEGG ortholog K06418
Symbol: sspA_B_C_D

[Functional classification]
* KEGG Orthology (KO) > Not Included in Pathway or Brite > Unclassified: signaling and cellular processes > Cell growth

[Genes in model organisms]
* Bacillus subtilis subsp. subtilis 168: sspB, sspD, sspC, sspA

[Cross-references]
* COG: COG5852

[References]
* Connors MJ et al. Cloning and nucleotide sequencing of genes for three small, acid-soluble proteins from Bacillus subtilis spores. J Bacteriol 166:417-25 (1986) PMID:3009398
* Connors MJ and Setlow P. Cloning of a small, acid-soluble spore protein gene from Bacillus subtilis and determination of its complete nucleotide sequence. J Bacteriol 161:333-9 (1985) PMID:2981806
